SEED subsystem: CBSS-49338.1.peg.459

Functional roles, each with the reactions it catalyses.

TRAP-type C4-dicarboxylate transport system, periplasmic component
  H+ [outside] + Fumarate [outside] <=> H+ [inside] + Fumarate [inside] (rxn05561)
  Succinate [outside] + H+ [outside] <=> Succinate [inside] + H+ [inside] (rxn05654)

Class: Clustering-based subsystems > Tricarboxylate transporter